Threonine metabolism

Organism: Neospora caninum Liverpool
Source: Library of Apicomplexan Metabolic Pathways (LAMP)

Threonine is one of the ten essential amino acids in human, which needs to be obtained from diet. Toxoplasma gondii and Neospora caninum possess the genes for four of the five enzymes involved in threonine biosynthesis from aspartate. The missing enzyme in the pathway is homoserine dehydrogenase. Lysine and threonine are the only amino acids which can be synthesised by cyst forming Coccidia, but absent in other Apicomplexans. The first two enzymes are common to threonine biosynthesis and lysine biosynthesis pathways as the precursor substrate for these amino acids is aspartate. Of the 4 enzymes of threonine biosynthesis identified in the genome, homoserine kinase is the only enzyme identified by MS-based proteomics studies at least in the oocyst stage of T. gondii [1].
List of genes annotated as tRNA-Thr in N. caninum genome

Sources and fates of metabolites:
- substrate L-Aspartate, from Asparagine and aspartate metabolism, Host
- product O-acetyl-L-homoserine, used in ?

Enzymes:
- Homoserine dehydrogenase; EC Number: 1.1.1.3; Gene id: Missing in annotation
- Aspartate semialdehyde dehydrogenase; EC Number: 1.2.1.11; Gene id: NCLIV_020270
- Homoserine O-acetyltransferase; EC Number: 2.3.1.31; Gene id: NCLIV_009550
- Homoserine kinase; EC Number: 2.7.1.39; Gene id: NCLIV_059630
- Aspartate kinase; EC Number: 2.7.2.4; Gene id: NCLIV_045940
- Threonine synthase; EC Number: 4.2.3.1; Gene id: NCLIV_004630
- Threonine-tRNA ligase; EC Number: 6.1.1.3; Gene id: NCLIV_060420
- Threonine-tRNA ligase; EC Number: 6.1.1.3; Gene id: NCLIV_061140
- other listed genes: NC_LIV_tRNA_040006, NC_LIV_tRNA_090006, NC_LIV_tRNA_110011
- other listed genes: NC_LIV_tRNA_120010, NC_LIV_tRNA_120011, NC_LIV_tRNA_140014
